Reaction: H+ + NADPH + O2 + (Z)-4-Hydroxyphenylacetaldehyde-oxime <-> 2 H2O + NADP+ + (S)-4-Hydroxymandelonitrile (SABIO-RK)